OR56A4: pathway-derived functional interactions
Reactome functional interaction network. Organism: Homo sapiens.

OR56A4 is functionally linked, without direction, to [same complex, shared input] GNAL, GNB1, GNG13.